macrolide transport system ATP-binding/permease protein
KEGG ortholog K18230
Symbol: tylC, oleB, carA, srmB

## Pathways
  ABC transporters (map02010)
